Data on one enzyme class from the literature (BRENDA) (part 15 of 15)
Reaction: a (5-L-glutamyl)-peptide + an amino acid = a peptide + a 5-L-glutamyl amino acid

Enzyme: EC 2.3.2.2: gamma-glutamyltransferase.
Protein in Helicobacter pylori 51: studied in [Kim 2010]
Protein in Pseudomonas fluorescens Pf-5: ggt_2 (Q4KIM5) (enzyme displays both glutathione hydrolase, EC 3.4.19.13, and gamma-glutamyl transpeptidase activity) [Kushwaha 2014]
Protein in no activity in Lactobacillus casei / no activity in Lactobacillus harbinensis: studied in [Hillmann 2016]
Protein in Picrophilus oshimae DSM 9790: studied in [Saini 2021]

References:
[Kim 2010] Kim, K.M.; Lee, S.G.; Kim, J.M.; Kim, D.S.; Song, J.Y.; Kang, H.L.; Lee, W.K.; Cho, M.J.; Rhee, K.H.; Youn, H.S.; Baik, S.C. Helicobacter pylori gamma-glutamyltranspeptidase induces cell cycle arrest at the G1-S phase transition (2010), J. Microbiol., 48, 372-377.
[Kushwaha 2014] Kushwaha, N.; Srivastava, S. Gamma-glutamyl transpeptidase from two plant growth promoting rhizosphere fluorescent pseudomonads (2014), Antonie van Leeuwenhoek, 105, 45-56.
[Hillmann 2016] Hillmann, H.; Behr, J.; Ehrmann, M.; Vogel, R.; Hofmann, T. Formation of Kokumi-enhancing gamma-glutamyl dipeptides in Parmesan cheese by means of gamma-glutamyltransferase activity and stable isotope double-labeling studies (2016), J. Agric. Food Chem., 64, 1784-1793 .
[Saini 2021] Saini, M.; Kashyap, A.; Bindal, S.; Saini, K.; Gupta, R. Bacterial gamma-glutamyl transpeptidase, an emerging biocatalyst insights into structure-function relationship and its biotechnological applications (2021), Front. Microbiol., 12, 641251.